CCAR1 (cell division cycle and apoptosis regulator 1)
Homo sapiens, UbiBrowser, known E3 ligase substrates

E3 family: Other

Substrates (1):
- TP53 (tumor protein p53): PMID 32296023
